N6-(2-hydroxy-3-buten-1-yl)-2'-deoxyadenosine
Homo sapiens, Comparative Toxicogenomics Database, MeSH C000598755

N6-(2-hydroxy-3-buten-1-yl)-2'-deoxyadenosine results in decreased activity of protein:
- POLB, POLI, POLK, POLN (PMID 26098310)

Effects on cell and tissue processes:
- N6-(2-hydroxy-3-buten-1-yl)-2'-deoxyadenosine inhibits the reaction [POLB protein results in increased DNA-templated DNA replication] (PMID 26098310)
- N6-(2-hydroxy-3-buten-1-yl)-2'-deoxyadenosine inhibits the reaction [POLI protein results in increased DNA-templated DNA replication] (PMID 26098310)
- N6-(2-hydroxy-3-buten-1-yl)-2'-deoxyadenosine inhibits the reaction [POLK protein results in increased DNA-templated DNA replication] (PMID 26098310)
- N6-(2-hydroxy-3-buten-1-yl)-2'-deoxyadenosine inhibits the reaction [POLN protein results in increased DNA-templated DNA replication] (PMID 26098310)
